Compound: Leuprolide
KEGG compound C07612
Also called: Leuprorelin

[Properties]
- Formula: C59H84N16O12
- Exact mass: 1208.6455
- Mol weight: 1209.40

[Comment]
- Same as: D08113

[Cross-references]
- CAS: 53714-56-0
- PubChem: 9814
- NIKKAJI: J34.477J
